Miscellaneous in an unnamed organism
Subsystem of Thomas2014 - The effect of aspirin resistance on platelet metabolism (constraint-based modelling) (BioModels MODEL1401290000), a genome-scale metabolic model of an unnamed organism. It holds 5 reactions and 14 genes.

- Nicotinamide adenine dinucleotide cytosol + Methanol cytosol <=> H+ cytosol + Nicotinamide adenine dinucleotide - reduced cytosol + Formaldehyde cytosol in the cytosol. alcohol dehydrogenase (methanol) (EC 1.1.1.244), encoded by (126 and 124) or (125 and 124) or (125 and 126) or 284273 or 131 or 130 or 128 or 125 or 126 or 127 or 124 or 137872.
- Bicarbonate cytosol + H+ cytosol <=> carbonic acid cytosol in the cytosol. carboxylic acid dissociation, no gene assigned.
- H2O cytosol + CO2 cytosol <=> carbonic acid cytosol in the cytosol. carboxylic acid dissociation, encoded by 760 or 377677 or 759.
- 2 Hydrogen peroxide peroxisome => O2 peroxisome + 2 H2O peroxisome in the peroxisome. catalase A, peroxisomal (EC 1.11.1.21, 1.11.1.6), encoded by 847.
- Hydrogen peroxide cytosol + Methanol cytosol => Formaldehyde cytosol + 2 H2O cytosol in the cytosol. Peroxidase (multiple substrates) (EC 1.11.1.21, 1.11.1.6, 1.11.1.7), encoded by 8288.

Genes: 126, 124, 125, 284273, 131, 130, 128, 127, 137872, 847, 760, 377677, 759, 8288